Compound: Indolyl-N-(sulfonatooxy)methanimidothioate
KEGG compound C23241
Also called: Indol-3-yl-N-(sulfonatooxy)methanimidothioate

Pathways:
Glucosinolate biosynthesis (map00966)
Biosynthesis of secondary metabolites (map01110)
